Organism: Mus musculus
Source: CORUM 5.0

Subunits:
Jak2
Pik3cd
Pik3r1

Complex: Jak2-Pik3cd-Pik3r1 complex